protein HEG
KEGG ortholog K24472
Symbol: HEG

## Pathways
  Adherens junction (map04520)

## Genes in model organisms
  Homo sapiens (human): HEG1
  Mus musculus (house mouse): Heg1
  Rattus norvegicus (rat): Heg1
  Danio rerio (zebrafish): heg1

## References
  Tsuji S et al. HEG1 is a novel mucin-like membrane protein that serves as a diagnostic and therapeutic target for malignant mesothelioma. Sci Rep 7:45768 (2017) doi:10.1038/srep45768
  Mably JD et al. heart of glass regulates the concentric growth of the heart in zebrafish. Curr Biol 13:2138-47 (2003) doi:10.1016/j.cub.2003.11.055
